iCstrKCNa01FB23 (BioModels MODEL2304270005): Citrate cycle (TCA cycle)
Organism: Corynebacterium striatum
8 reactions and 11 genes.

reaction | equation | compartment | EC | gene rule | PMID
Fumarase | Fumarate + H2O <=> L-Malate | cytosol | 4.2.1.2 | WP_086891679 | -
Malate dehydrogenase | L-Malate + NAD+ <=> H+ + NADH + Oxaloacetate | cytosol | 1.1.1.37 | WP_086890518 or WP_086890870 | -
Citrate synthase | Acetyl-CoA + H2O + Oxaloacetate => Citrate + CoA + H+ | cytosol | 2.3.3.3 | WP_086891782 or WP_086891961 | -
Phosphoenolpyruvate carboxykinase | ATP + Oxaloacetate => ADP + CO2 + Phosphoenolpyruvate | cytosol | 4.1.1.49 | WP_086890610 | -
Isocitrate dehydrogenase (NAD) | Isocitrate + NAD+ <=> 2-Oxoglutarate + CO2 + NADH | cytosol | 1.1.1.41 | - | -
Pyruvate carboxylase | ATP + Bicarbonate + Pyruvate => ADP + H+ + Oxaloacetate + Phosphate | cytosol | 6.4.1.1 | WP_086891262 or WP_086891954 | -
Succinyl-CoA:acetate CoA transferase | Acetate + Succinyl-CoA <=> Acetyl-CoA + Succinate | cytosol | 2.8.3.18 | WP_086890773 | -
Succinyl-CoA synthetase (ADP-forming) | ATP + CoA + Succinate <=> ADP + Phosphate + Succinyl-CoA | cytosol | 6.2.1.5 | WP_086890455 and WP_086890456 | -